Drug: Pacritinib (USAN/INN)
KEGG drug D11768
Also called: Vonjo (TN)

[Properties]
Formula: C28H32N4O3
Exact mass: 472.2474
Mol weight: 472.58

[Efficacy]
Antineoplastic, Tyrosine kinase inhibitor

[Diseases]
Myelofibrosis

[Targets]
JAK2
FLT3 (CD135)

[Pathways of the targets]
PI3K-Akt signaling pathway (hsa04151)
Hematopoietic cell lineage (hsa04640)
Pathways in cancer (hsa05200)
Transcriptional misregulation in cancer (hsa05202)

[Metabolism]
Enzyme: CYP3A4

[Class]
Antineoplastic
DG01918  Tyrosine kinase inhibitor
Anti-inflammatory
DG01985  Disease modifying anti-rheumatic drug (DMARD)
DG02020  JAK inhibitor
Metabolizing enzyme substrate
DG01633  CYP3A/CYP3A4 substrate
DG02913  CYP3A4 substrate

[Classification]
Anatomical Therapeutic Chemical (ATC) classification > L ANTINEOPLASTIC AND IMMUNOMODULATING AGENTS > L01 ANTINEOPLASTIC AGENTS > L01E PROTEIN KINASE INHIBITORS > L01EJ Janus-associated kinase (JAK) inhibitors > L01EJ03 Pacritinib
USP drug classification > Antineoplastics > Molecular Target Inhibitors > Janus Kinase (JAK) Inhibitors > Pacritinib
Drug groups > Antineoplastic > DG01918  Tyrosine kinase inhibitor
Drug groups > Anti-inflammatory > DG01985  Disease modifying anti-rheumatic drug (DMARD) > DG02020  JAK inhibitor
Drug groups > Metabolizing enzyme substrate > DG01633  CYP3A/CYP3A4 substrate > DG02913  CYP3A4 substrate
Drug classes > Immunological agent > DG02020  JAK inhibitor
Drug classes > Antirheumatic agent > DG01985  Disease modifying anti-rheumatic drug (DMARD)
Target-based classification of drugs > Protein kinases > Receptor tyrosine kinases (RTK) > PDGFR family > FLT3 (CD135)
Target-based classification of drugs > Protein kinases > Non-receptor tyrosine kinases > JAK family > JAK2
New drug approvals in the USA [br08319.html] > New molecular entities and new therapeutic biological products
New drug approvals in the USA, Europe and Japan [br08328.html] > Approval dates by FDA, EMA and PMDA
Drug metabolizing enzymes and transporters [br08309.html] > Drug metabolizing enzymes

[Comment]
ATC code: L01EJ03
Product: D11768<US>

[Cross-references]
CAS: 937272-79-2
PubChem: 405226634
PDB-CCD: 6T3[PDBj]
